# tetraspanin-15
KEGG ortholog K17297
Symbol: TSPAN15

## Functional classification
  KEGG Orthology (KO) > Brite Hierarchies > Protein families: signaling and cellular processes > Exosome
  Exosome > Exosomal proteins > Exosomal proteins of colorectal cancer cells

## Genes in model organisms
  Homo sapiens (human): TSPAN15
  Mus musculus (house mouse): Tspan15
  Rattus norvegicus (rat): Tspan15
  Danio rerio (zebrafish): tspan15, zgc:110329

## References
  Serru V et al. Sequence and expression of seven new tetraspans. Biochim Biophys Acta 1478:159-63 (2000) PMID:10719184
